Podofilox Action Pathway (New) (SMP0126401, PW127997)

Organism: Homo sapiens
Category: Drug Action

Summary
Podofilox, also known as Condylox or podophyllotoxin, is an agent used for the treatment of external genital warts (Condyloma acuminatum) and perianal warts. This drug comes from the roots of podophyllum plants. It is very irritating to skin and mucous membranes, has keratolytic actions, has been used to treat warts and keratoses, and may have antineoplastic properties. The exact mechanism of action is not clear. It possibly binds and inhibits topoisomerase II during the late S and early G2 stages. This disrupts the reparation of the breaks through which the double-stranded DNA passes. This stops the natural DNA unwinding and, in consequence, the replication of the DNA. The binding and inhibition of the tubulin chain of this drug are also studied. Podofilox is administered as a topical gel/solution only.

Proteins
DNA topoisomerase 2-alpha (TOP2A, P11388); Caspase-2 (CASP2, P42575); Solute carrier organic anion transporter family member 1B3 (SLCO1B3, Q9NPD5)

Compounds and other labels in the diagram
Activation; Apoptosis; Cell cycle; Magnesium; Podofilox; Topotecan

References
PMID 29126136, PMID 20979080, PMID 20814887, PMID 20657644, PMID 19286405, PMID 1411635, PMID 1331331, PMID 1845848, PMID 10779507, PMID 11375950, PMID 16541075, PMID 2845399